Caption: The assembly of bioanode and the shuttling of electrons via a biochemical pathway.
Paper: Green synthesis of ZnO nanoparticles decorated on polyindole functionalized-MCNTs and used as anode material for enzymatic biofuel cell applications. Inamuddin, et al. Sci Rep. 2020;10:5052. PMC7081323, F1
Pathway figure: Assembly of bioanode and the shuttling of electrons via a biochemical pathway
